FGF4 (Homo sapiens): relations recorded in Comparative Toxicogenomics Database
Pathway Commons computed the links between genes from records about chemicals. Many just mean that two genes share a chemical or a treatment in the cited papers.

FGF4 has its expression controlled by INS [PMID 28628672]; NOG [PMID 27188386].
FGF4 has its state changed by HPSE [PMID 15769253, 17121850].
FGF4 is affected by 17beta-estradiol [PMID 21098263]; 3-isobutyl-1-methyl-7H-xanthine [PMID 28628672]; 4,4'-sulfonyldiphenol [PMID 31601247]; Resveratrol [PMID 21188121]; all-trans-retinoic acid [PMID 31600526]; amphotericin B [PMID 28534445]; arsenite(3-) [PMID 23974009]; belinostat [PMID 26272509, 27188386]; benzo[a]pyrene [PMID 27901495]; bis(2-ethylhexyl) phthalate [PMID 31163220]; bisphenol F [PMID 28628672]; cadmium atom [PMID 24376830]; carbamazepine [PMID 25979313]; dexamethasone [PMID 28628672]; dorsomorphin [PMID 27188386]; endosulfan [PMID 30090376]; entinostat [PMID 26272509, 27188386]; ethylparaben [PMID 37690743]; heparan sulfate; heparin; indometacin [PMID 28628672]; mianserin [PMID 24154490]; trichostatin A [PMID 24935251]; valproic acid [PMID 24383497, 24935251, 29154799].